MNXR175256: acylcarnitine hydrolase

Reaction: (R)-carnitine + Fatty-Acids = O-Acyl-L-Carnitines + H2O
Not balanced or not checked.
EC numbers: 3.1.1.28 (acylcarnitine hydrolase)

The same reaction in each source database:
- ModelSEED rxn19055 (acylcarnitine hydrolase; ACYLCARNITINE-HYDROLASE-RXN.c; HACH; O-acylcarnitine acylhydrolase; carnitine ester hydrolase; high activity acylcarnitine hydrolase; long-chain acyl-L-carnitine hydrolase; palmitoyl carnitine hydrolase; palmitoyl-L-carnitine hydrolase; palmitoylcarnitine hydrolase): H2O + O-Acyl-L-Carnitines = H+ + Carnitine + Fatty-Acids
